gdnf
Organism: Homo sapiens
Source: HGNC, functional category of intercellular communication
Parent category: ligand

Members (4):
- ARTN, GDNF, NRTN, PSPN